Candidate Homo sapiens genes, from OCR of the figure and alias matching: PIK3CA, PTEN, PDK1, AKT1, MTOR

Caption: Somatic Activating PIK3CA Mutations in CLOVES Syndrome(A) Demonstration of the PIK3CA c.1624G>A somatic mosaic mutation in participant CL4. Massively parallel sequencing of this individual's lesional tissue identified a c.1624G>A mutation in 2 of 16 reads (). With blood DNA and lesional-tissue DNA as templates, PCR amplimers encompassing the candidate mutation were generated and Sanger sequenced. On the top left is an electropherogram of blood-DNA amplimers showing only a wild-type sequence. On the top right is an electropherogram of lesional-tissue amplimers showing wild-type and mutant sequences. Blood and lesional-tissue amplimers were subcloned, and 48 individual colonies were sequenced. In the middle on the left, all subclones from blood-DNA amplimers contain a wild-type sequence; a representative electropherogram of a wild-type sequence from a single clone is shown. In the middle on the right, 3 of 48 subclones from lesional-DNA amplimers contain a mutant sequence; a representative electropherogram of a mutant sequence from a single clone is shown. With mRNA recovered from lesional tissue as a template, RT-PCR was performed with primers in exons flanking the exon containing the candidate mutation. On the bottom left, a Sanger-sequence electropherogram of the RT-PCR amplimers shows wild-type and mutant sequences. Five of the 48 subclones from the RT-PCR amplimers contain a mutant sequence, one of which is shown at the bottom right.(B) A schematic of the PI3K-AKT signaling pathway indicates the overgrowth syndromes currently associated with mutations in this pathway. Binding of a growth factor to a receptor-tyrosine kinase activates a PI3K family member, including PIK3CA, which converts phosphatidylinositol-3,4-bisphosphate (PIP2) to the −3,4,5-triphosphate (PIP3) in a reaction that is antagonized by PTEN. Membrane-associated PIP3 facilitates the localization and phosphorylation of PDK1, which then activates AKT by phosphorylation at Thr308. AKT is further activated by Ser742 phosphorylation by the PDK2 complex including mTOR (FRAP1 [MIM 601231]). The following abbreviation is used: PTEN-HTS, PTEN Hamartoma Tumor Syndrome.(C) PIK3CA mutations constitutively activate the PI3K-AKT pathway. In the first column are immunoblot luminescence images of protein lysates prepared from normal subcutaneous adipose tissue. In the second column is hamartomatous tissue from an individual with a known PTEN mutation. In the right columns is lipomatous tissue from CLOVES-affected participants CL5 and CL6 (the blank lane between samples was removed). Lysates were separated by 4%–8% SDS-PAGE, transferred to immobilon P, and immunodetected with antibodies (Cell Signaling, Cambridge, MA, USA) that recognize total AKT, phosphorylated forms of PDK1 and AKT1, and beta-actin (as a loading control). Compared to lysates from adipose tissue from an unaffected individual or lysates from lesional tissue from an individual with a heterozygous PTEN mutation, lysates from the CLOVES lipomatous tissue show marked increases in the activated forms of PDK1 and AKT1.
Paper: Somatic Mosaic Activating Mutations in PIK3CA Cause CLOVES Syndrome. Kyle C. Kurek, et al. Am J Hum Genet. 2012 Jun 8;90(6):1108-1115. PMC3370283, F2
Pathway figure: Somatic Activating PIK3CA Mutations in CLOVES Syndrome(A) Demonstration of the PIK3CA c.1624G>A somatic mosaic mutation in participant CL4
